Causal activity model. Organism: Mus musculus.

1. activity of Comt [mutant phenotype: PMID 22192380]
   is causally upstream of or within fear response [mutant phenotype: PMID 22192380]
2. activity of Comt [mutant phenotype: PMID 22192380]
   is causally upstream of or within response to stress [mutant phenotype: PMID 22192380]
3. activity of Comt [mutant phenotype: PMID 22192380]
   is causally upstream of or within response to xenobiotic stimulus [mutant phenotype: PMID 22192380]
4. activity of Comt [mutant phenotype: PMID 22192380]
   is causally upstream of or within response to cytokine [mutant phenotype: PMID 22192380]
5. activity of Comt [mutant phenotype: PMID 22192380]
   is causally upstream of or within response to corticosterone [mutant phenotype: PMID 22192380]

Gene products: Comt

Model: Comt mouse PMID:22192380